GDF11 (growth differentiation factor 11)
Signalling relations curated in SPIKE. Organism: Homo sapiens.

Interacts with: GPRASP2 [PMID 18596030]; GPRASP1 [PMID 18596030]